A lipid-related gene of Homo sapiens (LIPID MAPS Proteome Database).

EC Number: 2.3.1.15
Summary: This gene encodes a member of the lysophosphatidic acid acyltransferase protein family. The encoded protein is an enzyme which catalyzes the conversion of glycerol-3-phosphate to lysophosphatidic acid in the synthesis of triacylglycerol. Multiple alternatively spliced variants, encoding the same protein, have been identified. [provided by RefSeq, Jan 2012]
Catalytic Activity: Acyl-CoA + 1-acyl-sn-glycerol 3-phosphate = CoA + 1,2-diacyl-sn-glycerol 3-phosphate.
Catalytic Activity: Acyl-CoA + sn-glycerol 3-phosphate = CoA + 1- acyl-sn-glycerol 3-phosphate.
Enzyme Regulation: Inhibited by N-ethylmaleimide (NEM).
Function: May transfer the acyl-group from acyl-coA to the sn-1 position of glycerol-3-phosphate, an essential step in glycerolipid biosynthesis. Also transfers the acyl-group from acyl-coA to the sn-2 position of 1-acyl-sn-glycerol-3-phosphate (lysophosphatidic acid, or LPA), forming 1,2-diacyl-sn-glycerol-3- phosphate (phosphatidic acid, or PA). {ECO
Pathway: Glycerolipid metabolism; triacylglycerol biosynthesis.
Pathway: Phospholipid metabolism; CDP-diacylglycerol biosynthesis; CDP-diacylglycerol from sn-glycerol 3-phosphate: step 1/3.
Similarity: Belongs to the 1-acyl-sn-glycerol-3-phosphate acyltransferase family.
Subcellular Location: Endoplasmic reticulum membrane ; Multi- pass membrane protein {ECO
Tissue Specificity: Widely expressed. Expressed in liver, kidney, testis, brain, heart, skeletal muscle, thyroid, prostate, thymus and placenta. Also expressed lung and adipose tissue.
KEGG pathways: Glycerolipid metabolism; Glycerophospholipid metabolism
Reactome pathways: Synthesis of PA
GO function: 1-acylglycerol-3-phosphate O-acyltransferase activity (IEA); glycerol-3-phosphate O-acyltransferase activity (IDA)
GO process: CDP-diacylglycerol biosynthetic process (IEA); cellular lipid metabolic process (TAS); glycerophospholipid biosynthetic process (TAS); phosphatidic acid biosynthetic process (TAS); phospholipid metabolic process (TAS); regulation of TOR signaling (IDA); small molecule metabolic process (TAS); triglyceride biosynthetic process (IDA)
GO component: endoplasmic reticulum (IDA); endoplasmic reticulum membrane (IDA); integral component of membrane (IEA)
Domains: Phospholipid/glycerol acyltransferase

Name of this entry: AGPAT9, 1-acylglycerol-3-phosphate O-acyltransferase 9 (Homo sapiens).